NDC80 (Homo sapiens): relations recorded in PhosphoSitePlus

NDC80 has its phosphorylation controlled by AURKA [PMID 16565220, 17129782, 19664994, 19691289, 20068231, 20860994 and 28 more]; AURKB [PMID 16565220, 17129782, 17129783, 19664994, 19691289, 20068231 and 29 more]; CDK1 [PMID 20860994, 21712546, 23312004, 24719451, 27251275, 35878017 and 1 more]; NEK1 [PMID 12386167, 18297113, 21832156, 24662830, 26595804, 27764815]; NEK2 [PMID 12386167, 18297113, 21832156, 24662830, 26595804, 27764815].
NDC80 has its state changed by CDK1 [PMID 20860994, 21712546, 21878504, 21987589, 23312004, 24719451 and 3 more].